Regulated operon: yqxC
Organism: Bacillus subtilis 168
Source: DBTBS 4.1

Genes
Genes Synonyms Direction Genome position Function COG ID
yqxC yqiF - 2522871..2523716 COG1189J

Operon evidence: Genome analysis
Reference: North AK, et al. (1989)

Promoters

No Data

Terminator

Terminator sequence Absolute position Position from stop codon Free energy [kcal/mol] Downstream of
GTACCGGAATAATAGGGCGCTATTATTCCTTTTTTCTGCATTCA
     >>>>>>>>>>    <<<<<<<<<<
2522854..2522877
-6..17
-12.2
yqxC
